chd4a (ZFIN:ZDB-GENE-041111-187)
Organism: Danio rerio
Type: Gene Ontology causal activity model

Annotated activities:
- chd4a acts causally upstream of or within fin regeneration [mutant phenotype: PMID 24779377]